Relations of Homo sapiens LINC01790 in Comparative Toxicogenomics Database, through Pathway Commons

LINC01790 is affected by benzo[e]pyrene [PMID 30157460]; methapyrilene [PMID 30157460].